Clinical implications of miRNAs in the pathogenesis, diagnosis and therapy of pancreatic cancer
Clinical implications of miRNAs in the pathogenesis, diagnosis and therapy of pancreatic cancer. Satyanarayana Rachagani, et al. Adv Drug Deliv Rev. ;81:16-33. PMC4465296, Figure 1

More than 90% of pancreatic cancer (PC) patients have mutations (G12D/G12V) in codon 12 of KRAS that results in its constitutive activation and hyper activation of its downstream signaling pathways accompanied by increased proliferation, motility and survival of PC cells. KRAS targeting miRNAs like miR-217, -96, -126, -143/145 and Let-7 are significantly down regulated in PC patients that results in increased KRAS expression. Restoration of these miRNAs expression may result in abrogation of KRAS mediated signaling pathways such as (A) RAF/MEK/ERK that will result in decreased PC cell proliferation, (B) PI3K/AKT pathway abrogation will decrease PC cell survival, C) Inhibition of NF-κB and ETV4 will result in decreased cell invasion and metastasis by up regulating E-Cadherin expression and (D) Down regulation of Tiam1 and Ral-GEF will effect cell polarity, vesicular trafficking, cell cycle and transcriptional dynamics in pancreatic cancer (miRNAs in color in green indicates downregulated in PC). RAF: Raf/mil family of serine/threonine protein kinases; MEK: Mitogenactivated protein kinase; ERK: Extracellular signal-regulated kinases; ETS: E-twenty-six family transcription factors; ELK1: ELK1, member of ETS oncogene family; PI3K: Phosphatidylinositol-4,5-bisphosphate 3-kinase; PIP3: Phosphatidylinositol (3,4,5)-trisphosphate; AKT: v-akt murine thymoma viral oncogene homolog; MDM2: Mouse double minute 2 homolog; ETV4: Human ETS translocation variant 4; NF-κB: Nuclear Factor Kappa B; MMP9: Matrix Metalloproteinase 9; SNAIL: Snail family zinc finger 1; δ-EF1: translational elongation factor 1 delta; TIAM1: T-cell lymphoma invasion and metastasis 1; Ral-GEFs: Ral guanine nucleotide exchange factors.

Possible Homo sapiens genes, matched automatically to the figure's text: KRAS, INA, PC, ETV4, TIAM1, CDH1, MDM2, ELK1
